Complex: GCN5-containing ATAC complex
Organism: Homo sapiens
Complex Portal accession: CPX-997
Also called: ADA2A-containing complex; Ada2/Gcn5/Ada3 transcription activator complex; KAT2A-containing ATAC complex; ATAC complex; G-ATAC complex; Ada two A containing complex

A histone acetyl transferase complex that plays a role in regulation of transcription of a specific group of genes by increasing the decompaction of chromatin to facilitate the access of transcription factors to promoter regions. It preferentially acetylates a single residue of Histone H3 (Lys-14) and only weakly acetylates Histone H4. Recruited to the promoters of the IE (immediate early) gene FOS (P01100), FOSL1 (P15407), EGR1 (P18146). The complex also regulates the activity of non-histone targets and orchestrates mitotic progression by regulating Cyclin A degradation through acetylation.Cyclin A/CDK2 kinase is essential for correct centrosome formation and inhibits SIRT2 (Q8IXJ6) function.

Properties: KAT14 and MBIP stabilize each other and may function as a scaffold for the complex.

Gene Ontology: cis-regulatory region sequence-specific DNA binding (GO:0000987); RNA polymerase II-specific DNA-binding transcription factor binding (GO:0061629); regulation of transcription from RNA polymerase II promoter (GO:0006357); ATAC complex (GO:0140672); histone acetyltransferase activity (H3-K14 specific) (GO:0036408); regulation of embryonic development (GO:0045995); regulation of cell division (GO:0051302); regulation of cell cycle (GO:0051726); regulation of tubulin deacetylation (GO:0090043); mitotic spindle (GO:0072686); core promoter sequence-specific DNA binding (GO:0001046); regulation of transcription, DNA-templated (GO:0006355)

Components:
- TADA2A (Transcriptional adapter 2-alpha, UniProt O75478)
- TADA3 (Transcriptional adapter 3, UniProt O75528)
- WDR5 (WD repeat-containing protein 5, UniProt P61964)
- DR1 (Protein Dr1, UniProt Q01658)
- ZZZ3 (ZZ-type zinc finger-containing protein 3, UniProt Q8IYH5)
- KAT2A (Histone acetyltransferase KAT2A, UniProt Q92830)
- SGF29 (SAGA-associated factor 29, UniProt Q96ES7)
- KAT14 (Cysteine-rich protein 2-binding protein, UniProt Q9H8E8)
- MBIP (MAP3K12-binding inhibitory protein 1, UniProt Q9NS73)
- YEATS2 (YEATS domain-containing protein 2, UniProt Q9ULM3)

EC: 2.3.1.48
Rhea reactions: RHEA:21992
Reactome: R-HSA-3662306
hu.MAP: huMAP3_07172.1
Evidence: biological system reconstruction evidence based on inference from background scientific knowledge used in manual assertion (ECO:0005547)
References: PMID 18838386, PMID 22055187, PMID 19936620, PMID 26468280, PMID 19103755, PMID 20562830